EC 3.4.21.6: coagulation factor Xa (BRENDA) (part 14 of 18)
Reaction: selective cleavage of Arg-/-Thr and then Arg-/-Ile bonds in prothrombin to form thrombin

IC50 (continued):
- 0.000068 mM for 3-hydroxy-4'-methyl-2-[[4-(4-methyl-1,4-diazepan-1-yl)benzoyl]amino]benzanilide (at pH 8.4 and 37°C); Homo sapiens [Ishihara 2015]
- 0.000068 mM for 5-chloro-3-hydroxy-4'-methoxy-2-[[4-(4-methyl-1,4-diazepan-1-yl)benzoyl]amino]benzanilide (at pH 8.4 and 37°C); Homo sapiens [Ishihara 2015]
- 0.00007 mM for methyl 4-[[(5-chloro-1H-indol-2-yl)carbonyl]amino]-3-[[(5-methyl-4,5,6,7-tetrahydro[1,3]thiazolo[5,4-c]pyridin-2-yl)carbonyl]amino]butanoate (pH and temperature not specified in the publication); Homo sapiens [Yoshikawa 2011]
- 0.000072 mM for methyl 2-(4-[[(5-chloro-1H-indol-2-yl)carbonyl]amino]-3-[[(5-methyl-4,5,6,7-tetrahydro[1,3]thiazolo[5,4-c]pyridin-2-yl)carbonyl]amino]phenoxy)-2-methylpropanoate (pH and temperature not specified in the publication); Homo sapiens [Yoshikawa 2011]
- 0.000085 mM for N2-[(4-chlorophenyl)carbamoyl]-N-[4-(3-oxomorpholin-4-yl)phenyl]norvalinamide (pH and temperature not specified in the publication); Homo sapiens [Pinto 2010]
- 0.00009 mM for 5-chloro-N-([(5S)-3-[3-fluoro-4-(thiomorpholin-4-yl)phenyl]-2-oxo-1,3-oxazolidin-5-yl]methyl)thiophene-2-carboxamide (pH and temperature not specified in the publication); Homo sapiens [Pinto 2010]
- 0.0001 mM for ethyl 2-(4-[[(5-chloro-1H-indol-2-yl)carbonyl]amino]-3-[[(5-methyl-4,5,6,7-tetrahydro[1,3]thiazolo[5,4-c]pyridin-2-yl)carbonyl]amino]phenyl)-2-methylpropanoate (pH and temperature not specified in the publication); Homo sapiens [Yoshikawa 2011]
- 0.0001 mM for methyl 3-(4-[[(5-chloro-1H-indol-2-yl)carbonyl]amino]-3-[[(5-methyl-4,5,6,7-tetrahydro[1,3]thiazolo[5,4-c]pyridin-2-yl)carbonyl]amino]phenoxy)-2,2-dimethylpropanoate (pH and temperature not specified in the publication); Homo sapiens [Yoshikawa 2011]
- 0.00011 mM for methyl (3-[[(5-chloro-1H-indol-2-yl)carbonyl]amino]-4-[[(5-methyl-4,5,6,7-tetrahydro[1,3]thiazolo[5,4-c]pyridin-2-yl)carbonyl]amino]phenoxy)acetate (pH and temperature not specified in the publication); Homo sapiens [Yoshikawa 2011]
- 0.00012 mM for methyl 3-(4-[[(5-chloro-1H-indol-2-yl)carbonyl]amino]-3-[[(5-methyl-4,5,6,7-tetrahydro[1,3]thiazolo[5,4-c]pyridin-2-yl)carbonyl]amino]phenoxy)-2,2-dimethylpropanoate (pH and temperature not specified in the publication); Homo sapiens [Yoshikawa 2011]
- 0.00012 mM for N-[(3aR,7aR)-2-[3-(2-amino-2-iminoethoxy)benzyl]-1,3-dioxooctahydro-1H-isoindol-4-yl]-5-chlorothiophene-2-carboxamide (pH and temperature not specified in the publication); Homo sapiens [Pinto 2010]
- 0.00015 mM for 3-hydroxy-4'-methoxy-2-[[4-(4-methyl-1,4-diazepan-1-yl)benzoyl]amino]benzanilide (at pH 8.4 and 37°C); Homo sapiens [Ishihara 2015]
- 0.00017 mM for ethyl (4-[[(5-chloro-1H-indol-2-yl)carbonyl]amino]-3-[[(5-methyl-4,5,6,7-tetrahydro[1,3]thiazolo[5,4-c]pyridin-2-yl)carbonyl]amino]phenyl)acetate (pH and temperature not specified in the publication); Homo sapiens [Yoshikawa 2011]
- 0.0002 mM for 4-[[(5-chloro-1H-indol-2-yl)carbonyl]amino]-3-[[(5-methyl-4,5,6,7-tetrahydro[1,3]thiazolo[5,4-c]pyridin-2-yl)carbonyl]amino]butanoic acid (pH and temperature not specified in the publication); Homo sapiens [Yoshikawa 2011]
- 0.00022 mM for 3-hydroxy-N-(5-methoxy-2-pyridyl)-2-[[4-(4-methyl-1,4-diazepan-1-yl)benzoyl]amino]benzamide (at pH 8.4 and 37°C); Homo sapiens [Ishihara 2015]
- 0.00022 mM for apixaban (inhibition of FXa activity ex vivo); Oryctolagus cuniculus [Zhang 2010]
- 0.000221 mM for N-(2-[[(5-chloro-1H-indol-2-yl)carbonyl]amino]ethyl)-5-methyl-4,5,6,7-tetrahydro[1,3]thiazolo[5,4-c]pyridine-2-carboxamide (pH and temperature not specified in the publication); Homo sapiens [Yoshikawa 2011]
- 0.00029 mM for 3-hydroxy-2-[[4-(4-methyl-1,4-diazepan-1-yl)benzoyl]amino]-N-(5-methyl-2-pyridyl)benzamide (at pH 8.4 and 37°C); Homo sapiens [Ishihara 2015]
- 0.00046 mM for 3-[[(5-chloro-1H-indol-2-yl)carbonyl]amino]-4-[[(5-methyl-4,5,6,7-tetrahydro[1,3]thiazolo[5,4-c]pyridin-2-yl)carbonyl]amino]butanoic acid (pH and temperature not specified in the publication); Homo sapiens [Yoshikawa 2011]
- 0.000497 mM for PD0313052; Homo sapiens [Gould 2006]
- 0.00061 mM for 3-[[(5-chloro-1H-indol-2-yl)carbonyl]amino]-4-[[(5-methyl-4,5,6,7-tetrahydro[1,3]thiazolo[5,4-c]pyridin-2-yl)carbonyl]amino]butanoic acid (pH and temperature not specified in the publication); Homo sapiens [Yoshikawa 2011]
- 0.000616 mM for apixaban (mutant enzyme Y99A/F174A, at pH 7.5 and 25°C); Homo sapiens [Verhoef 2017]
- 0.00069 mM for ethyl 4-[[(5-chloro-1H-indol-2-yl)carbonyl]amino]-3-[[(5-methyl-4,5,6,7-tetrahydro[1,3]thiazolo[5,4-c]pyridin-2-yl)carbonyl]amino]benzoate (pH and temperature not specified in the publication); Homo sapiens [Yoshikawa 2011]
- 0.00077 mM for N-[1-[[(5-chloro-1H-indol-2-yl)carbonyl]amino]-4-(dimethylamino)-4-oxobutan-2-yl]-5-methyl-4,5,6,7-tetrahydro[1,3]thiazolo[5,4-c]pyridine-2-carboxamide (pH and temperature not specified in the publication); Homo sapiens [Yoshikawa 2011]
- 0.00097 mM for methyl 3-[[(5-chloro-1H-indol-2-yl)carbonyl]amino]-4-[[(5-methyl-4,5,6,7-tetrahydro[1,3]thiazolo[5,4-c]pyridin-2-yl)carbonyl]amino]butanoate (pH and temperature not specified in the publication); Homo sapiens [Yoshikawa 2011]
- 0.0012 mM for methyl 4-[[(5-chloro-1H-indol-2-yl)carbonyl]amino]-3-[[(5-methyl-4,5,6,7-tetrahydro[1,3]thiazolo[5,4-c]pyridin-2-yl)carbonyl]amino]butanoate (pH and temperature not specified in the publication); Homo sapiens [Yoshikawa 2011]
- 0.0016 mM for N-(2-[[(5-chloro-1H-indol-2-yl)carbonyl](methyl)amino]ethyl)-5-methyl-4,5,6,7-tetrahydro[1,3]thiazolo[5,4-c]pyridine-2-carboxamide (pH and temperature not specified in the publication); Homo sapiens [Yoshikawa 2011]
- 0.0021 mM for 4-[[(5-chloro-1H-indol-2-yl)carbonyl]amino]-3-[[(5-methyl-4,5,6,7-tetrahydro[1,3]thiazolo[5,4-c]pyridin-2-yl)carbonyl]amino]butanoic acid (pH and temperature not specified in the publication); Homo sapiens [Yoshikawa 2011]
- 0.00345 mM for 3-amino-N-[(1R)-2-oxo-1-phenyl-2-[(2'-sulfamoylbiphenyl-4-yl)amino]ethyl]-1H-indazole-5-carboxamide (pH and temperature not specified in the publication); Homo sapiens [Pinto 2010]
- 0.003945 mM for N-(2-[[(5-chloro-1H-indol-2-yl)carbonyl](methyl)amino]ethyl)-N,5-dimethyl-4,5,6,7-tetrahydro[1,3]thiazolo[5,4-c]pyridine-2-carboxamide (pH and temperature not specified in the publication); Homo sapiens [Yoshikawa 2011]
- 0.0041 mM for N-(2-[[(5-chloro-1H-indol-2-yl)carbonyl]amino]ethyl)-N,5-dimethyl-4,5,6,7-tetrahydro[1,3]thiazolo[5,4-c]pyridine-2-carboxamide (pH and temperature not specified in the publication); Homo sapiens [Yoshikawa 2011]
- 0.01 mM for ethyl 3-[[(5-chloro-1H-indol-2-yl)carbonyl]amino]-4-[[(5-methyl-4,5,6,7-tetrahydro[1,3]thiazolo[5,4-c]pyridin-2-yl)carbonyl]amino]benzoate (pH and temperature not specified in the publication); Homo sapiens [Yoshikawa 2011]
- 0.045 mM for 1,1'-(benzene-1,4-diyldimethanediyl)bis(N,N-diethylpiperidine-3-carboxamide) (pH 8.0, 25°C); Homo sapiens [de Candia 2009b]
- 0.075 mM for N-(4-butoxyphenyl)piperidine-3-carboxamide (pH 8.0, 25°C); Homo sapiens [de Candia 2009b]
- 14 mM for 5-chloro-N-(5-chloro-2-pyridyl)-3-hydroxy-2-[[4-(4-methyl-1,4-diazepan-1-yl)benzoyl]amino]benzamide (at pH 8.4 and 37°C); Homo sapiens [Ishihara 2015]

KM:
- FXa binding kinetic parameters and effect on prothrombinase activity of Viperidae SVPLA2 isoforms, overview; Homo sapiens [Faure 2007]
- binding kinetics of heparin and other glycosaminoglycans to the active site-blocked enzyme; Homo sapiens [O'Brien 2003]
- kinetics; Homo sapiens, Bos taurus [Rezaie 2000, Majumder 2003, Brufatto 2003]
- kinetics of prothrombinase, methematical analysis, overview; Homo sapiens [Lee 2010]
- kinetics with wild-type and mutant prothrombin substrates, overview; Homo sapiens [Bradford 2010]
- kinetics, dissociation constants; Homo sapiens [Buddai 2002]
- steady state kinetics; Homo sapiens [Manithody 2002]
- substrate specificity for amino acid residues at positions P3, P2, P1', P2', and P3', overview; Homo sapiens [Bianchini 2002]
- 0.000018 mM for prothrombin (recombinant mutant K147A, 22°C); Homo sapiens [Manithody 2002]
- 0.000019 mM for prothrombin (recombinant mutant R143A, 22°C); Homo sapiens [Manithody 2002]
- 0.000023 mM for prothrombin (recombinant mutant R154A, 22°C); Homo sapiens [Manithody 2002]
- 0.000025 mM for prothrombin (recombinant mutant R150A, 22°C); Homo sapiens [Manithody 2002]
- 0.000027 mM for prothrombin (recombinant wild-type enzyme, 22°C); Homo sapiens [Manithody 2002]
- 0.000029 mM for prothrombin (native wild-type enzyme, 22°C); Homo sapiens [Manithody 2002]
- 0.000045 mM for prothrombin (pH 7.4, 25°C, mutant enzyme E36K/E37K/E39K); Homo sapiens [Bianchini 2004]
- 0.000057 mM for prothrombin (pH 7.4, 25°C, mutant enzyme E36Q/E37Q/E39Q); Homo sapiens [Bianchini 2004]
- 0.000071 mM for ProTS195A (pH 7.7, 37°C, versus prothrombin, in absence of phospholipid); Homo sapiens [Kroh 2011]
- 0.000079 mM for prothrombin (pH 7.7, 37°C); Homo sapiens [Kroh 2011]
- 0.000086 mM for prothrombin (pH 7.4, 25°C, wild-type enzyme); Homo sapiens [Bianchini 2004]
- 0.000111 mM for prothrombin (pH 7.4, 25°C, mutant enzyme E74K/E76K/E77K); Homo sapiens [Bianchini 2004]
- 0.000129 mM for prothrombin (pH 7.4, 25°C, mutant enzyme E74Q, E76Q/E77Q); Homo sapiens [Bianchini 2004]
- 0.00016 mM for FPR-prothrombin (pH 7.7, 37°C, in presence of phospholipid at 0.025 mM); Homo sapiens [Kroh 2011]
- 0.00023 mM for prothrombin (prothrombinase complex, pH 7.4, 22°C); Homo sapiens [Rezaie 2001]
- 0.00026 mM for prothrombin (dimer, presence of 5 mM Ca2+); Homo sapiens [Chattopadhyay 2009]
- 0.00031 mM for prothrombin (prothrombinase assembled with mutant I16L, pH 7.5); Homo sapiens [Toso 2008]
- 0.00035 mM for prothrombin (prothrombinase assembled with recombinant factor Xa, pH 7.5); Homo sapiens [Toso 2008]
- 0.00036 mM for recombinant prothrombin R155A/R284A/R271A mutant rMZ-II (pH 7.4, 22°C, in presence of 20 mM factor Va); Homo sapiens [Brufatto 2003]
- 0.00039 mM for recombinant prothrombin R155A/R284A/R320A mutant rP2-II (pH 7.4, 22°C, in presence of 20 mM factor Va); Homo sapiens [Brufatto 2003]
- 0.0004 mM for prothrombin (monomer, presence of 5 mM Ca2+); Homo sapiens [Chattopadhyay 2009]
- 0.00041 mM for prothrombin (pH 7.4, 22°C, in presence of 20 mM factor Va); Homo sapiens [Brufatto 2003]
- 0.00042 mM for prothrombin (prothrombinase assembled with native factor Xa, pH 7.5); Homo sapiens [Toso 2008]
- 0.00045 mM for recombinant prothrombin R155A/R284A/R271A mutant rMZ-II (pH 7.4, 22°C, in absence of factor Va); Homo sapiens [Brufatto 2003]
- 0.00047 mM for prothrombin (prothrombinase assembled with mutant V17A, pH 7.5); Homo sapiens [Toso 2008]
- 0.0005 mM for recombinant prothrombin R155A/R284A/R320A mutant rP2-II (pH 7.4, 22°C, in absence of factor Va); Homo sapiens [Brufatto 2003]
- 0.00058 mM for fragment 1.2:prethrombin-2 (pH 7.4, 22°C, in presence of 20 mM factor Va); Homo sapiens [Brufatto 2003]
- 0.000605 mM for prothrombin (monomer, presence of 3 mM Ca2+); Homo sapiens [Chattopadhyay 2009]
- 0.00065 mM for meizothrombin (pH 7.4, 22°C, in presence of 20 mM factor Va); Homo sapiens [Brufatto 2003]
- 0.00068 mM for prothrombin (pH 7.4, 22°C, in absence of factor Va); Homo sapiens [Brufatto 2003]
- 0.00078 mM for fragment 1.2:prethrombin-2 (pH 7.4, 22°C, in absence of factor Va); Homo sapiens [Brufatto 2003]
- 0.00095 mM for meizothrombin (pH 7.4, 22°C, in absence of factor Va); Homo sapiens [Brufatto 2003]
- 0.000985 mM for prothrombin (dimer, presence of 3 mM Ca2+); Homo sapiens [Chattopadhyay 2009]
- 0.0013 mM for D-cyclohexyl-Gly-L-Pro-L-Arg-4-nitroanilide (20 mM Tris-HCl buffer, pH 7.4, containing 100 mM NaCl, 2.5 mM CaCl2 and 0.1% (w/v) PEG 8000 at 25°C); Homo sapiens [Henry 2014]
- 0.0013 mM for D-phenylalanyl-L-pipecolyl-L-arginine-4-nitroanilide (20 mM Tris-HCl buffer, pH 7.4, containing 100 mM NaCl, 2.5 mM CaCl2 and 0.1% (w/v) PEG 8000 at 25°C); Homo sapiens [Henry 2014]
- 0.0022 mM for D-hexahydrotyrosol-L-Ala-L-Arg-4-nitroanilide (20 mM Tris-HCl buffer, pH 7.4, containing 100 mM NaCl, 2.5 mM CaCl2 and 0.1% (w/v) PEG 8000 at 25°C); Homo sapiens [Henry 2014]
- 0.0045 mM for N6-CBZ-D-Lys-L-Pro-L-Arg-4-nitroanilide (20 mM Tris-HCl buffer, pH 7.4, containing 100 mM NaCl, 2.5 mM CaCl2 and 0.1% (w/v) PEG 8000 at 25°C); Homo sapiens [Henry 2014]
- 0.0052 mM for prethrombin-1 (prothrombinase assembled with recombinant factor Xa, pH 7.5); Homo sapiens [Toso 2008]
- 0.0054 mM for prethrombin-1 (prothrombinase assembled with native factor Xa, pH 7.5); Homo sapiens [Toso 2008]
- 0.0057 mM for prethrombin-1 (prothrombinase assembled with mutant I16L, pH 7.5); Homo sapiens [Toso 2008]
- 0.0069 mM for prethrombin-1 (prothrombinase assembled with mutant V17A, pH 7.5); Homo sapiens [Toso 2008]
- 0.0072 mM for prothrombin (pH 7.4, 37°C, wild-type enzyme in presence of factor Va); Mus musculus [Chan 2002]
- 0.0083 mM for prothrombin (pH 7.4, 37°C, wild-type enzyme); Mus musculus [Chan 2002]
- 0.0088 mM for prethrombin-2 (prothrombinase complex, pH 7.4, 22°C); Homo sapiens [Rezaie 2001]
- 0.026 mM for S-2765 (wild type enzyme, at pH 7.5 and 25°C); Homo sapiens [Verhoef 2017]
- 0.036 mM for L-Arg-Gly-L-Arg-4-nitroanilide (25°C); Homo sapiens [Wong 2008b]
- 0.0377 mM for Nalpha-benzyloxycarbonyl-L-Lys-p-nitrophenyl ester; Bos taurus [Robinson 1980]
- 0.042 mM for N-alpha-benzyloxycarbonyl-D-arginyl-glycyl-L-arginine-4-nitroanilide (pH 7.4, 23°C, in presence of 0.001 mM heparin); Homo sapiens [O'Brien 2003]
- 0.0507 mM for Arg-Gly-Arg-4-nitroanilide (mutant K222A, pH 7.5); Homo sapiens [Yang 2008]
- 0.0517 mM for Arg-Gly-Arg-4-nitroanilide (wild-type, pH 7.5); Homo sapiens [Yang 2008]
- 0.052 mM for S2765 (pH 7.4, 25°C, mutant enzyme E36Q/E37Q/E39Q); Homo sapiens [Bianchini 2004]
- 0.057 mM for N-alpha-benzyloxycarbonyl-D-arginyl-glycyl-L-arginine-4-nitroanilide (pH 7.4, 23°C, in absence of heparin); Homo sapiens [O'Brien 2003]
- 0.059 mM for S2765 (pH 7.4, 25°C, mutant enzyme E36K/E37K/E39K); Homo sapiens [Bianchini 2004]
- 0.06 mM for L-Arg-Gly-L-Arg-4-nitroanilide (25°C); Oryctolagus cuniculus [Wong 2008b]
- 0.061 mM for methoxycarbonyl-D-cyclohexylglycyl-Gly-L-Arg-4-nitroanilide (20 mM Tris-HCl buffer, pH 7.4, containing 100 mM NaCl, 2.5 mM CaCl2 and 0.1% (w/v) PEG 8000 at 25°C); Homo sapiens [Henry 2014]
- 0.061 mM for S2765 (pH 7.4, 25°C, wild-type enzyme); Homo sapiens [Bianchini 2004]
- 0.065 mM for N-alpha-benzyloxycarbonyl-D-arginyl-glycyl-L-arginine-4-nitroanilide (recombinant mutant R150A, 22°C); Homo sapiens [Manithody 2002]
- 0.068 mM for N-alpha-benzyloxycarbonyl-D-arginyl-glycyl-L-arginine-4-nitroanilide (recombinant mutant R143A, 22°C); Homo sapiens [Manithody 2002]
- 0.069 mM for N-alpha-benzyloxycarbonyl-D-arginyl-glycyl-L-arginine-4-nitroanilide (recombinant mutant K147A, 22°C); Homo sapiens [Manithody 2002]
- 0.07 mM for L-Arg-Gly-L-Arg-4-nitroanilide (25°C); Canis lupus familiaris [Wong 2008b]
- 0.072 mM for methoxycarbonylcyclohexyl-Gly-Gly-L-Arg-4-nitroanilide (native factor Xa, pH 7.5); Homo sapiens [Toso 2008]
- 0.083 mM for N-alpha-benzyloxycarbonyl-D-arginyl-glycyl-L-arginine-4-nitroanilide (recombinant wild-type enzyme, 22°C); Homo sapiens [Manithody 2002]
- 0.0867 mM for benzoyl-Ile-Glu(piperidineamide)-Gly-Arg-p-nitroanilide (native enzyme); Bos taurus [Robinson 1980]
- 0.089 mM for methoxycarbonylcyclohexyl-Gly-Gly-L-Arg-4-nitroanilide (recombinant factor Xa, pH 7.5); Homo sapiens [Toso 2008]
- 0.09 mM for N-alpha-benzyloxycarbonyl-D-arginyl-glycyl-L-arginine-4-nitroanilide (native wild-type enzyme, 22°C); Homo sapiens [Manithody 2002]
- 0.094 mM for S2765 (pH 7.4, 25°C, mutant enzyme E74Q, E76Q/E77Q); Homo sapiens [Bianchini 2004]
- 0.097 mM for tosyl-glycyl-prolyl-D-arginine-4-nitroanilide (pH 7.4, 23°C, in presence of 0.001 mM heparin); Homo sapiens [O'Brien 2003]
- 0.112 mM for S2765 (pH 7.4, 25°C, mutant enzyme E74K/E76K/E77K); Homo sapiens [Bianchini 2004]
- 0.122 mM for N-alpha-benzyloxycarbonyl-D-arginyl-glycyl-L-arginine-4-nitroanilide (recombinant mutant R154A, 22°C); Homo sapiens [Manithody 2002]
- 0.13 mM for methoxycarbonylcyclohexyl-Gly-Gly-L-Arg-4-nitroanilide (prothrombinase assembled with recombinant factor Xa, pH 7.5); Homo sapiens [Toso 2008]
- 0.133 mM for S2222 (factor Xa, pH 7.5, 22°C); Homo sapiens [Liang 2003]
- 0.17 mM for methoxycarbonylcyclohexyl-Gly-Gly-L-Arg-4-nitroanilide (prothrombinase assembled with native factor Xa, pH 7.5); Homo sapiens [Toso 2008]
- 0.191 mM for Arg-Gly-Arg-4-nitroanilide (mutant R221A, pH 7.5); Homo sapiens [Yang 2008]
- 0.206 mM for tosyl-glycyl-prolyl-D-arginine-4-nitroanilide (pH 7.4, 23°C, in absence of heparin); Homo sapiens [O'Brien 2003]
- 0.24 mM for L-Arg-Gly-L-Arg-4-nitroanilide (25°C); Rattus norvegicus [Wong 2008b]
- 0.29 mM for methoxycarbonylcyclohexyl-Gly-Gly-L-Arg-4-nitroanilide (prothrombinase assembled with mutant I16L, pH 7.5); Homo sapiens [Toso 2008]
- 0.318 mM for S2222 (pH 7.4, 25°C, wild-type enzyme); Homo sapiens [Bianchini 2004]
- 0.333 mM for S2222 (pH 7.4, 25°C, mutant enzyme E36Q/E37Q/E39Q); Homo sapiens [Bianchini 2004]
- 0.339 mM for S2222 (pH 7.4, 25°C, mutant enzyme E36K/E37K/E39K); Homo sapiens [Bianchini 2004]
- 0.49 mM for methoxycarbonylcyclohexyl-Gly-Gly-L-Arg-4-nitroanilide (prothrombinase assembled with mutant V17A, pH 7.5); Homo sapiens [Toso 2008]
- 0.529 mM for S2222 (pH 7.4, 25°C, mutant enzyme E74Q, E76Q/E77Q); Homo sapiens [Bianchini 2004]
- 0.739 mM for S2222 (pH 7.4, 25°C, mutant enzyme E74K/E76K/E77K); Homo sapiens [Bianchini 2004]
- 0.95 mM for Arg-Gly-Arg-4-nitroanilide (mutant E217Q, pH 7.5, presence of 0.5 M NaCl); Homo sapiens [Yang 2008]
- 1.15 mM for methoxycarbonylcyclohexyl-Gly-Gly-L-Arg-4-nitroanilide (mutant I16L, pH 7.5); Homo sapiens [Toso 2008]
- 1.38 mM for methoxycarbonylcyclohexyl-Gly-Gly-L-Arg-4-nitroanilide (mutant V17A, pH 7.5); Homo sapiens [Toso 2008]
- 2 mM for Arg-Gly-Arg-4-nitroanilide (mutant E217A, pH 7.5, presence of 0.5 M NaCl); Homo sapiens [Yang 2008]
- 2.05 mM for Arg-Gly-Arg-4-nitroanilide (mutant E217Q, pH 7.5); Homo sapiens [Yang 2008]
- 3.9 mM for Arg-Gly-Arg-4-nitroanilide (mutant E217A, pH 7.5); Homo sapiens [Yang 2008]

kcat:
- kcat values of prothrombinase assembled with mutant cofactor factor Va D334K/Y335F or D334A/Y335A is reduced. Prothrombinase assembled with quadruple mutant molecules E323Y/E330Y/D334K/Y335F or E323Y/E330Y/D334A/Y335A displays a second-order rate constant up to 400fold lower than the value obtained with wild-type factor Va; Homo sapiens [Barhoover 2008]
- 0.0000000018 s-1 for prothrombin (dimer, presence of 3 mM Ca2+); Homo sapiens [Chattopadhyay 2009]
- 0.000000002 s-1 for prothrombin (dimer, presence of 5 mM Ca2+); Homo sapiens [Chattopadhyay 2009]
- 0.0029 s-1 for prothrombin (monomer, presence of 3 mM Ca2+); Homo sapiens [Chattopadhyay 2009]
- 0.004 s-1 for prothrombin (monomer, presence of 5 mM Ca2+); Homo sapiens [Chattopadhyay 2009]
- 0.0045 s-1 for prothrombin (pH 7.4, 22°C, in absence of factor Va); Homo sapiens [Brufatto 2003]
- 0.0057 s-1 for fragment 1.2:prethrombin-2 (pH 7.4, 22°C, in absence of factor Va); Homo sapiens [Brufatto 2003]
- 0.0068 s-1 for recombinant prothrombin R155A/R284A/R271A mutant rMZ-II (pH 7.4, 22°C, in absence of factor Va); Homo sapiens [Brufatto 2003]
- 0.324 s-1 for recombinant prothrombin R155A/R284A/R320A mutant rP2-II (pH 7.4, 22°C, in absence of factor Va); Homo sapiens [Brufatto 2003]
- 0.6 s-1 for prothrombin (pH 7.4, 25°C, mutant enzyme E36K/E37K/E39K, activated by factor Va); Homo sapiens [Bianchini 2004]
- 0.6 s-1 for prothrombin (pH 7.4, 25°C, mutant enzyme E36Q/E37Q/E39Q, activated by factor Va); Homo sapiens [Bianchini 2004]
- 1.4 s-1 for N-alpha-benzyloxycarbonyl-D-arginyl-glycyl-L-arginine-4-nitroanilide (recombinant mutant R143A, 22°C); Homo sapiens [Manithody 2002]
- 10.3 s-1 for prothrombin (prothrombinase assembled with mutant I16L, pH 7.5); Homo sapiens [Toso 2008]
- 10.5 s-1 for prothrombin (pH 7.4, 25°C, mutant enzyme E74Q, E76Q/E77Q, activated by factor Va); Homo sapiens [Bianchini 2004]
- 108 s-1 for prothrombin (pH 7.4, 22°C, in presence of 20 mM factor Va); Homo sapiens [Brufatto 2003]
- 110 s-1 for recombinant prothrombin R155A/R284A/R271A mutant rMZ-II (pH 7.4, 22°C, in presence of 20 mM factor Va); Homo sapiens [Brufatto 2003]
- 114 s-1 for fragment 1.2:prethrombin-2 (pH 7.4, 22°C, in presence of 20 mM factor Va); Homo sapiens [Brufatto 2003]
- 114 s-1 for recombinant prothrombin R155A/R284A/R320A mutant rP2-II (pH 7.4, 22°C, in presence of 20 mM factor Va); Homo sapiens [Brufatto 2003]
- 121 s-1 for N-alpha-benzyloxycarbonyl-D-arginyl-glycyl-L-arginine-4-nitroanilide (native wild-type enzyme, 22°C); Homo sapiens [Manithody 2002]
- 125.3 s-1 for Arg-Gly-Arg-4-nitroanilide (wild-type, pH 7.5); Homo sapiens [Yang 2008]
- 126.5 s-1 for N-alpha-benzyloxycarbonyl-D-arginyl-glycyl-L-arginine-4-nitroanilide (recombinant wild-type enzyme, 22°C); Homo sapiens [Manithody 2002]
- 127 s-1 for N-alpha-benzyloxycarbonyl-D-arginyl-glycyl-L-arginine-4-nitroanilide (recombinant wild-type enzyme, 22°C); Homo sapiens [Manithody 2002]
- 139 s-1 for S2222 (pH 7.4, 25°C, mutant enzyme E74K/E76K/E77K); Homo sapiens [Bianchini 2004]
- 14.8 s-1 for prothrombin (prothrombinase assembled with mutant V17A, pH 7.5); Homo sapiens [Toso 2008]
- 140 s-1 for methoxycarbonylcyclohexyl-Gly-Gly-L-Arg-4-nitroanilide (native factor Xa, pH 7.5); Homo sapiens [Toso 2008]
- 140 s-1 for methoxycarbonylcyclohexyl-Gly-Gly-L-Arg-4-nitroanilide (prothrombinase assembled with recombinant factor Xa, pH 7.5); Homo sapiens [Toso 2008]
- 144 s-1 for N-alpha-benzyloxycarbonyl-D-arginyl-glycyl-L-arginine-4-nitroanilide (pH 7.4, 23°C, in presence of 0.001 mM heparin); Homo sapiens [O'Brien 2003]
- 145 s-1 for benzoyl-Ile-Glu(piperidineamide)-Gly-Arg-p-nitroanilide (native enzyme); Bos taurus [Robinson 1980]
- 146 s-1 for benzoyl-Ile-Glu-(-H/OMe)-Gly-Arg-p-nitroanilide (native enzyme); Bos taurus [Robinson 1980]
- 148 s-1 for S2222 (pH 7.4, 25°C, mutant enzyme E74Q, E76Q/E77Q); Homo sapiens [Bianchini 2004]
- 150 s-1 for meizothrombin (pH 7.4, 22°C, in presence of 20 mM factor Va); Homo sapiens [Brufatto 2003]
- 151.7 s-1 for Arg-Gly-Arg-4-nitroanilide (mutant E217Q, pH 7.5, presence of 0.5 M NaCl); Homo sapiens [Yang 2008]
- 154.4 s-1 for Arg-Gly-Arg-4-nitroanilide (mutant R221A, pH 7.5); Homo sapiens [Yang 2008]
- 16.9 s-1 for prothrombin (recombinant mutant R154A, 22°C); Homo sapiens [Manithody 2002]
- 169 s-1 for N-alpha-benzyloxycarbonyl-D-arginyl-glycyl-L-arginine-4-nitroanilide (pH 7.4, 23°C, in absence of heparin); Homo sapiens [O'Brien 2003]
- 17.2 s-1 for prothrombin (recombinant mutant R143A, 22°C); Homo sapiens [Manithody 2002]
- 17.5 s-1 for prethrombin-1 (prothrombinase assembled with recombinant factor Xa, pH 7.5); Homo sapiens [Toso 2008]
- 18.1 s-1 for prethrombin-1 (prothrombinase assembled with native factor Xa, pH 7.5); Homo sapiens [Toso 2008]
- 19 s-1 for prothrombin (recombinant mutant K147A, 22°C); Homo sapiens [Manithody 2002]
- 19.6 s-1 for prothrombin (prothrombinase complex, pH 7.4, 22°C); Homo sapiens [Rezaie 2001]
- 196 s-1 for S2222 (pH 7.4, 25°C, mutant enzyme E36K/E37K/E39K); Homo sapiens [Bianchini 2004]
- 2.17 s-1 for Nalpha-benzyloxycarbonyl-L-Lys-p-nitrophenyl ester; Bos taurus [Robinson 1980]
- 20.5 s-1 for prethrombin-2 (prothrombinase complex, pH 7.4, 22°C); Homo sapiens [Rezaie 2001]
- 200 s-1 for S2222 (pH 7.4, 25°C, mutant enzyme E36Q/E37Q/E39Q); Homo sapiens [Bianchini 2004]
- 21 s-1 for N-alpha-benzyloxycarbonyl-D-arginyl-glycyl-L-arginine-4-nitroanilide (recombinant mutant R150A, 22°C); Homo sapiens [Manithody 2002]
- 21 s-1 for S-2765 (wild type enzyme, at pH 7.5 and 25°C); Homo sapiens [Verhoef 2017]
- 21.2 s-1 for prothrombin (recombinant mutant R150A, 22°C); Homo sapiens [Manithody 2002]
- 210 s-1 for methoxycarbonylcyclohexyl-Gly-Gly-L-Arg-4-nitroanilide (recombinant factor Xa, pH 7.5); Homo sapiens [Toso 2008]
- 211 s-1 for S2222 (pH 7.4, 25°C, wild-type enzyme); Homo sapiens [Bianchini 2004]
- 214 s-1 for S2765 (pH 7.4, 25°C, mutant enzyme E36Q/E37Q/E39Q); Homo sapiens [Bianchini 2004]
- 215 s-1 for S2765 (pH 7.4, 25°C, mutant enzyme E36K/E37K/E39K); Homo sapiens [Bianchini 2004]
- 23 s-1 for prothrombin (recombinant wild-type enzyme, 22°C); Homo sapiens [Manithody 2002]
- 254 s-1 for S2765 (pH 7.4, 25°C, wild-type enzyme); Homo sapiens [Bianchini 2004]
- 26.5 s-1 for prothrombin (native wild-type enzyme, 22°C); Homo sapiens [Manithody 2002]
- 269 s-1 for S2765 (pH 7.4, 25°C, mutant enzyme E74K/E76K/E77K); Homo sapiens [Bianchini 2004]
- 27.1 s-1 for Arg-Gly-Arg-4-nitroanilide (mutant E217A, pH 7.5); Homo sapiens [Yang 2008]
- 270 s-1 for S2765 (pH 7.4, 25°C, mutant enzyme E74Q, E76Q/E77Q); Homo sapiens [Bianchini 2004]
- 32.3 s-1 for prothrombin (prothrombinase assembled with recombinant factor Xa, pH 7.5); Homo sapiens [Toso 2008]
- 33 s-1 for methoxycarbonylcyclohexyl-Gly-Gly-L-Arg-4-nitroanilide (prothrombinase assembled with mutant I16L, pH 7.5); Homo sapiens [Toso 2008]
- 40.4 s-1 for prothrombin (prothrombinase assembled with native factor Xa, pH 7.5); Homo sapiens [Toso 2008]
- 411 s-1 for N-alpha-benzyloxycarbonyl-D-arginyl-glycyl-L-arginine-4-nitroanilide (recombinant mutant R154A, 22°C); Homo sapiens [Manithody 2002]
- 46 s-1 for tosyl-glycyl-prolyl-D-arginine-4-nitroanilide (pH 7.4, 23°C, in presence of 0.001 mM heparin); Homo sapiens [O'Brien 2003]
- 5.7 s-1 for prothrombin (pH 7.4, 25°C, wild-type enzyme, activated by factor Va); Homo sapiens [Bianchini 2004]
- 55 s-1 for N-alpha-benzyloxycarbonyl-D-arginyl-glycyl-L-arginine-4-nitroanilide (recombinant mutant K147A, 22°C); Homo sapiens [Manithody 2002]
- 57.2 s-1 for Arg-Gly-Arg-4-nitroanilide (mutant E217A, pH 7.5, presence of 0.5 M NaCl); Homo sapiens [Yang 2008]
- 58 s-1 for methoxycarbonylcyclohexyl-Gly-Gly-L-Arg-4-nitroanilide (mutant I16L, pH 7.5); Homo sapiens [Toso 2008]
- 6.39 s-1 for meizothrombin (pH 7.4, 22°C, in absence of factor Va); Homo sapiens [Brufatto 2003]
- 6.5 s-1 for prethrombin-1 (prothrombinase assembled with mutant V17A, pH 7.5); Homo sapiens [Toso 2008]
- 6.6 s-1 for prethrombin-1 (prothrombinase assembled with mutant I16L, pH 7.5); Homo sapiens [Toso 2008]
- 7.3 s-1 for prothrombin (pH 7.4, 25°C, mutant enzyme E74K/E76K/E77K, activated by factor Va); Homo sapiens [Bianchini 2004]
- 72 s-1 for methoxycarbonylcyclohexyl-Gly-Gly-L-Arg-4-nitroanilide (prothrombinase assembled with native factor Xa, pH 7.5); Homo sapiens [Toso 2008]
- 73 s-1 for methoxycarbonylcyclohexyl-Gly-Gly-L-Arg-4-nitroanilide (mutant V17A, pH 7.5); Homo sapiens [Toso 2008]
- 79 s-1 for tosyl-glycyl-prolyl-D-arginine-4-nitroanilide (pH 7.4, 23°C, in absence of heparin); Homo sapiens [O'Brien 2003]
- 81 s-1 for prothrombin (pH 7.7, 37°C); Homo sapiens [Kroh 2011]
- 91 s-1 for methoxycarbonylcyclohexyl-Gly-Gly-L-Arg-4-nitroanilide (prothrombinase assembled with mutant V17A, pH 7.5); Homo sapiens [Toso 2008]
- 94.3 s-1 for Arg-Gly-Arg-4-nitroanilide (mutant E217Q, pH 7.5); Homo sapiens [Yang 2008]
- 96 s-1 for prothrombin (wild-type substrate, for cleavage at Arg320); Homo sapiens [Bradford 2010]
- 98.6 s-1 for N-alpha-benzyloxycarbonyl-D-arginyl-glycyl-L-arginine-4-nitroanilide (recombinant mutant R143A, 22°C); Homo sapiens [Manithody 2002]
- 99.2 s-1 for Arg-Gly-Arg-4-nitroanilide (mutant K222A, pH 7.5); Homo sapiens [Yang 2008]
- for meizothrombin (pH 7.4, 22°C, in absence of factor Va); Homo sapiens [Brufatto 2003]
- for prothrombin (and monomer. Dimer is about 1000000fold less active toward prothrombin than the monomer, mainly due to a substantial decrease in kcat. Dimerization results in substantial change in tertiary or quarternary structure with a concomitant decrease in alpha-helix); Homo sapiens [Chattopadhyay 2009]

References:
[Robinson 1980] Robinson, D.J.; Furie, B.; Furie, B.C.; Bing, D.H. Active site of bovine factor Xa. Characterization using substituted benzamidines as competitive inhibitors and affinity-labeling reagents (1980), J. Biol. Chem., 255, 2014-2021.
[Liang 2003] Liang, A.M.; Light, D.R.; Kochanny, M.; Rumennik, G.; Trinh, L.; Lentz, D.; Post, J.; Morser, J.; Snider, M. Discovery and characterization of a potent and selective non-amidine inhibitor of human factor Xa (2003), Biochem. Pharmacol., 65, 1407-1418.
[Rezaie 2000] Rezaie, A.R.; He, X. Sodium binding site of factor Xa: role of sodium in the prothrombinase complex (2000), Biochemistry, 39, 1817-1825.
[Manithody 2002] Manithody, C.; Yang, L.; Rezaie, A.R. Role of basic residues of the autolysis loop in the catalytic function of factor Xa (2002), Biochemistry, 41, 6780-6788.
[O'Brien 2003] O'Brien, L.A.; Stafford, A.R.; Fredenburgh, J.C.; Weitz, J.I. Glycosaminoglycans bind factor Xa in a Ca2+-dependent fashion and modulate its catalytic activity (2003), Biochemistry, 42, 13091-13098.
[Rezaie 2001] Rezaie, A.R.; Yang, L. Probing the molecular basis of factor Xa specificity by mutagenesis of the serpin, antithrombin (2001), Biochim. Biophys. Acta, 1528, 167-176.
[Majumder 2003] Majumder, R.; Wang, J.; Lentz, B.R. Effects of water-soluble phosphatidylserine on bovine factor Xa: functional and structural changes plus dimerization (2003), Biophys. J., 84, 1238-1251.
[Bianchini 2002] Bianchini, E.P.; Louvain, V.B.; Marque, P.E.; Juliano, M.A.; Juliano, L.; Le Bonniec, B.F. Mapping of the catalytic groove preferences of factor Xa reveals an inadequate selectivity for its macromolecule substrates (2002), J. Biol. Chem., 277, 20527-20534.
[Buddai 2002] Buddai, S.K.; Toulokhonova, L.; Bergum, P.W.; Vlasuk, G.P.; Krishnaswamy, S. Nematode anticoagulant protein c2 reveals a site on factor Xa that is important for macromolecular substrate binding to human prothrombinase (2002), J. Biol. Chem., 277, 26689-26698.
[Brufatto 2003] Brufatto, N.; Nesheim, M.E. Analysis of the kinetics of prothrombin activation and evidence that two equilibrating forms of prothrombinase are involved in the process (2003), J. Biol. Chem., 278, 6755-6764.
[Chan 2002] Chan, C.W.; Chan, M.W.; Liu, M.; Fung, L.; Cole, E.H.; Leibowitz, J.L.; Marsden, P.A.; Clark, D.A.; Levy, G.A. Kinetic analysis of a unique direct prothrombinase, fgl2, and identification of a serine residue critical for the prothrombinase activity (2002), J. Immunol., 168, 5170-5177.
[Bianchini 2004] Bianchini, E.P.; Pike, R.N.; Le Bonniec, B.F. The elusive role of the potential factor X cation-binding exosite-1 in substrate and inhibitor interactions (2004), J. Biol. Chem., 279, 3671-3679.
[Faure 2007] Faure, G.; Gowda, V.T.; Maroun, R.C. Characterization of a human coagulation factor Xa-binding site on Viperidae snake venom phospholipases A2 by affinity binding studies and molecular bioinformatics (2007), BMC Struct. Biol., 7, 82.
[Gould 2006] Gould, W.R.; McClanahan, T.B.; Welch, K.M.; Baxi, S.M.; Saiya-Cork, K.; Chi, L.; Johnson, T.R.; Leadley, R.J. Inhibitors of blood coagulation factors Xa and IIa synergize to reduce thrombus weight and thrombin generation in vivo and in vitro (2006), J. Thromb. Haemost., 4, 834-841.
[Yang 2008] Yang, L.; Manithody, C.; Qureshi, S.H.; Rezaie, A.R. Factor Va alters the conformation of the Na+-binding loop of factor Xa in the prothrombinase complex (2008), Biochemistry, 47, 5976-5985.
[Barhoover 2008] Barhoover, M.A.; Orban, T.; Beck, D.O.; Bukys, M.A.; Kalafatis, M. Contribution of amino acid region 334-335 from factor Va heavy chain to the catalytic efficiency of prothrombinase (2008), Biochemistry, 47, 6840-6850.
[Chattopadhyay 2009] Chattopadhyay, R.; Iacob, R.; Sen, S.; Majumder, R.; Tomer, K.B.; Lentz, B.R. Functional and structural characterization of factor Xa dimer in solution (2009), Biophys. J., 96, 974-986.
[Toso 2008] Toso, R.; Zhu, H.; Camire, R.M. The conformational switch from the factor X zymogen to protease state mediates exosite expression and prothrombinase assembly (2008), J. Biol. Chem., 283, 18627-18635.
[Wong 2008b] Wong, P.C.; Crain, E.J.; Xin, B.; Wexler, R.R.; Lam, P.Y.; Pinto, D.J.; Luettgen, J.M.; Knabb, R.M. Apixaban, an oral, direct and highly selective factor Xa inhibitor: in vitro, antithrombotic and antihemostatic studies (2008), J. Thromb. Haemost., 6, 820-829.
[Bradford 2010] Bradford, H.N.; Micucci, J.A.; Krishnaswamy, S. Regulated cleavage of prothrombin by prothrombinase: repositioning a cleavage site reveals the unique kinetic behavior of the action of prothrombinase on its compound substrate (2010), J. Biol. Chem., 285, 328-338.
[de Candia 2009b] de Candia, M.; Liantonio, F.; Carotti, A.; De Cristofaro, R.; Altomare, C. Fluorinated benzyloxyphenyl piperidine-4-carboxamides with dual function against thrombosis: inhibitors of factor Xa and platelet aggregation (2009), J. Med. Chem., 52, 1018-1028.
[Zhang 2010] Zhang, D.; He, K.; Raghavan, N.; Wang, L.; Crain, E.J.; He, B.; Xin, B.; Luettgen, J.M.; Wong, P.C. Metabolism, pharmacokinetics and pharmacodynamics of the factor Xa inhibitor apixaban in rabbits (2010), J. Thromb. Thrombolysis, 29, 70-80.
[Yoshikawa 2011] Yoshikawa, K.; Yoshino, T.; Yokomizo, Y.; Uoto, K.; Naito, H.; Kawakami, K.; Mochizuki, A.; Nagata, T.; Suzuki, M.; Kanno, H.; Takemura, M.; Ohta, T. Design, synthesis and SAR of novel ethylenediamine and phenylenediamine derivatives as factor Xa inhibitors (2011), Bioorg. Med. Chem. Lett., 21, 2133-2140.
[Lee 2010] Lee, C.J.; Wu, S.; Eun, C.; Pedersen, L.G. A revisit to the one form kinetic model of prothrombinase (2010), Biophys. Chem., 149, 28-33.
[Kroh 2011] Kroh, H.K.; Panizzi, P.; Tchaikovski, S.; Baird, T.R.; Wei, N.; Krishnaswamy, S.; Tans, G.; Rosing, J.; Furie, B.; Furie, B.C.; Bock, P.E. Active site-labeled prothrombin inhibits prothrombinase in vitro and thrombosis in vivo (2011), J. Biol. Chem., 286, 23345-23356.
[Pinto 2010] Pinto, D.; Smallheer, J.; Cheney, D.; Knabb, R.; Wexler, R. Factor Xa inhibitors: Next-generation antithrombotic agents (2010), J. Med. Chem., 53, 6243-6274.
[Ishihara 2015] Ishihara, T.; Koga, Y.; Iwatsuki, Y.; Hirayama, F. Identification of potent orally active factor Xa inhibitors based on conjugation strategy and application of predictable fragment recommender system (2015), Bioorg. Med. Chem., 23, 277-289.
[Henry 2014] Henry, B.L.; Desai, U.R. Sulfated low molecular weight lignins, allosteric inhibitors of coagulation proteinases via the heparin binding site, significantly alter the active site of thrombin and factor Xa compared to heparin (2014), Thromb. Res., 134, 1123-1129.
[Verhoef 2017] Verhoef, D.; Visscher, K.M.; Vosmeer, C.R.; Cheung, K.L.; Reitsma, P.H.; Geerke, D.P.; Bos, M.H.A. Engineered factor Xa variants retain procoagulant activity independent of direct factor Xa inhibitors (2017), Nat. Commun., 8, 528 .